VEGFA-VEGFR2 Pathway (part 2 of 2)

Organism: Homo sapiens
Source: Reactome R-HSA-4420097

Parent pathway: Signaling by VEGF

Steps, following the curated links (steps without a link are placed after those that make their inputs), 52 in all:

Step 41. VAV exchanges GTP for GDP on RAC1, activating it
Tyrosine-phosphorylated VAVs act as guanine nucleotide exchange factors (GEFs) for RAC1, catalysing the exchange of bound GDP for GTP. RAC1 is a key regulator for actin cytoskeleton and cell migration and is also a critical component of endothelial NADPH oxidase (Wittmann et al. 2003, Tan et al. 2008, Ushio–Fukai 2007, Pricei et al. 2002). Activated RAC1 then stimulates actin polymerization to form lamellipodia through a number of proteins such as WASP-family veroprilin homologous protein (WAV). WAVE proteins stimulate the formation of a branched actin network by binding to the p21 subunit of the ARP2/3 nucleating complex, which is located on the sides of the pre-existing filaments.
Reaction: p-VAV family:PIP3:RAC1:GDP [plasma membrane] + GTP [cytosol] → GDP [cytosol] + p-VAV family:PIP3:RAC1:GTP [plasma membrane]
Enzyme or catalyst: p-VAV family:PIP3:RAC1:GDP [plasma membrane], guanyl-nucleotide exchange factor activity (active unit: VAV family)
Where:
  p-VAV family:PIP3:RAC1:GDP = complex of p-VAV family:PIP3, RAC1:GDP
  p-VAV family:PIP3 = complex of PIP3, p-VAV family
  PIP3 = 1-phosphatidyl-1D-myo-inositol 3,4,5-trisphosphate(7-)
  p-VAV family = any of p-Y174-VAV1, p-Y172-VAV2, p-Y173-VAV3
  p-Y174-VAV1: with O4'-phospho-L-tyrosine at 174
  p-Y172-VAV2: with O4'-phospho-L-tyrosine at 172
  p-Y173-VAV3: with O4'-phospho-L-tyrosine at 173
  RAC1:GDP = complex of GDP, RAC1
  p-VAV family:PIP3:RAC1:GTP = complex of p-VAV family:PIP3, RAC1:GTP
  RAC1:GTP = complex of GTP, RAC1
PMID: 11896053, 12796474, 17686471, 17511588
Next: step 42, step 44
Leads on, in another pathway, to: RAC1 binds PAK1-3 (in VEGFR2 mediated vascular permeability)

Step 42. NADPH oxidase 2 (NOX2) complex binds RAC1
Direct interaction between recombinant GTP-bound human RAC1 and human NCF2 (p67phox), a component of the NOX2 complex, leads to the activation of the NOX2 complex (Price et al. 2002). NADPH oxidase (NOX) proteins are membrane-associated, multiunit enzymes that catalyze the reduction of oxygen using NADPH as an electron donor. NOX proteins produce superoxide (O2.-) via a single electron reduction (Brown & Griendling 2009). Superoxide molecules function as second messengers to stimulate diverse redox signaling pathways linked to various functions including angiogenesis. VEGF specifically stimulates superoxide production via RAC1 dependent activation of NOX2 complex. VEGF rapidly activates RAC1 and promotes translocation of RAC1 from cytosol to the membrane. At the membrane RAC1 interacts with the NOX enzyme complex via a direct interaction with NOX2 (gp91phox or CYBB) followed by subsequent interaction with the NCF2 (Neutrophil cytosol factor 2) or p67phox subunit and this makes the complex active (reviewed in Bedard & Krause 2007). O2.- derived from Rac1-dependent NOX2 are involved in oxidation and inactivation of protein tyrosine phosphatases (PTPs) which negatively regulate VEGFR2, thereby enhancing VEGFR2 autophosphorylation, and subsequent redox signaling linked to angiogenic responses such as endothelial cell proliferation and migration (reviewed in Ushio-Fukai 2006, 2007).
Reaction: RAC1:GTP + NOX2 complex → NOX2 complex:RAC1:GTP
Compartment: plasma membrane
Where:
  NOX2 complex = complex of NCF1, NCF2, NCF4, Cytochrome b-245
  Cytochrome b-245 = complex of ferroheme, FAD(3-), CYBB, CYBA
  ferroheme = ferroheme b(2-)
  NOX2 complex:RAC1:GTP = complex of RAC1:GTP, NOX2 complex
PMID: 11896053, 19628035, 16781692, 17237347, 17511588
Next: step 43

Step 43. NADPH oxidase 2 generates superoxide from oxygen
The activated NOX2 complex generates superoxide (O2.-) by transferring an electron from NADPH in the cytosol to oxygen on the luminal or extracellular space (Bedard & Krause 2007).
Reaction: NADPH [cytosol] + 2 O2 [extracellular region] → H+ [cytosol] + 2 O2.- [extracellular region] + NADP+ [cytosol]
Enzyme or catalyst: NOX2 complex:RAC1:GTP [plasma membrane], superoxide-generating NAD(P)H oxidase activity (EC 1.6.3)
Where:
  O2.- = superoxide
PMID: 17237347

Step 44. RAC1:GTP and PIP3 bind WAVE Regulatory Complex (WRC)
WASP family verprolin-homologous proteins (WAVEs) function downstream of RAC1 and are involved in activation of the ARP2/3 complex. The resulting actin polymerization mediates the projection of the plasma membrane in lamellipodia and membrane ruffles. WAVEs exist as a pentameric hetero-complex called WAVE Regulatory Complex (WRC). The WRC consists of a WAVE family protein (WASF1, WASF2 or WASF3 - commonly known as WAVE1, WAVE2 or WAVE3), ABI (Abelson-interacting protein), NCKAP1 (NAP1, p125NAP1), CYFIP1 (SRA1) or the closely related CYFIP2 (PIR121), and BRK1 (HSPC300, BRICK). Of the three structurally conserved WAVEs in mammals, the importance of WAVE2 in activation of the ARP2/3 complex and the consequent formation of branched actin filaments is best established. WAVEs in the WRC are intrinsically inactive and are stimulated by RAC1 GTPase and phosphatidylinositols (PIP3). The C-terminal VCA domain of WAVE2 (and likely WAVE1 and WAVE3) which can bind both the ARP2/3 complex and actin monomers (G-actin) is masked in the inactive state. After PIP3 binds to the polybasic region of WAVE2 (and likely WAVE1 and WAVE3) and RAC1:GTP binds to the CYFIP1 (or CYFIP2) subunit of the WRC, allosteric changes most likely occur which allow WAVEs to interact with the ARP2/3 complex. The interactions between WAVEs and RAC1 are indirect. BAIAP2/IRSp53, an insulin receptor substrate, acts as a linker, binding both activated RAC1 and the proline-rich region of WAVE2 (and likely WAVE1 and WAVE3) and forming a trimolecular complex. CYFIP1 (or CYFIP2) in the WAVE regulatory complex binds directly to RAC1:GTP and links it to WAVE2 (and likely WAVE1 and WAVE3) (Derivery et al. 2009, Yamazaki et al. 2006, Takenawa & Suetsugu 2007, Chen et al. 2010, Pollard 2007, Lebensohn & Kirschner 2009).
Reaction: PIP3 [plasma membrane] + WRC [cytosol] + RAC1:GTP [plasma membrane] + BAIAP2 [cytosol] → WRC:IRSp53/58:RAC1:GTP:PIP3 [plasma membrane]
Where:
  WRC = complex of BRK1, NCKAP1, ABI, CYFIP1,CYFIP2, NCKAP1L, WAVEs
  ABI = any of ABI1, ABI2
  CYFIP1,CYFIP2 = any of CYFIP1, CYFIP2
  WAVEs = any of WASF2, WASF1, WASF3
  WRC:IRSp53/58:RAC1:GTP:PIP3 = complex of PIP3, WRC, RAC1:GTP, BAIAP2
PMID: 19206172, 17164293, 16702231, 19917258, 21107423, 9843499, 17477841, 17183359
Follows, from another pathway: p-VAV1,2,3 exchanges GTP for GDP on RAC1:GDP (in FCGR3A-mediated phagocytosis); DOCK180 exchanges GTP for GDP on RAC1:GDP (in FCGR3A-mediated phagocytosis); Activation of RAC1 by the PXN:CRK complex (in PTK6 Regulates RHO GTPases, RAS GTPase and MAP kinases)
Leads on, in another pathway, to: ABL phosphorylates WAVEs (in FCGR3A-mediated phagocytosis)

Step 45. p-6Y-VEGFR2 binds SHC-transforming protein 2
Phosphorylated tyrosine Y1175 of VEGFR2 provides the binding site for the adaptor protein SHC-transforming protein 2 (SHC2) also referred as Shc-like protein (SCK). SCK is plausibly involved in coupling VEGFR2 to ERK (Warner et al. 2000, Ratcliffe et al. 2002).
Reaction: VEGFA dimer:p-6Y-VEGFR2 dimer [plasma membrane] + SHC2 [cytosol] → VEGFA:p-6Y-VEGFR2:SHC2 [plasma membrane]
Where:
  VEGFA dimer:p-6Y-VEGFR2 dimer = complex of p-6Y-VEGFR2 dimer, VEGFA-165 dimer
  p-6Y-VEGFR2 dimer = complex of 2 p-Y951,Y1054,Y1059,Y1175,Y1214-KDR
  p-Y951,Y1054,Y1059,Y1175,Y1214-KDR: with O4'-phospho-L-tyrosine at 1214, O4'-phospho-L-tyrosine at 1054, O4'-phospho-L-tyrosine at 1059, O4'-phospho-L-tyrosine at 1175, O4'-phospho-L-tyrosine at 951, O4'-phospho-L-tyrosine at 801
  VEGFA-165 dimer = complex of 2 VEGFA-165
  VEGFA:p-6Y-VEGFR2:SHC2 = complex of VEGFA dimer:p-6Y-VEGFR2 dimer, SHC2
PMID: 12214271, 10749680

Step 46. VEGF induces CDC42 activation by unknown mechanism
CDC42 is involved in the formation of filopodia with potential functions in guidance and migration in response to a VEGF gradient. CDC42 is activated downstream of VEGFR2 and involved in the formation of stress fibres by contributing to the activation of the p38 pathway. The activation of CDC42 may rely on FYN activity but the precise mechanism that leads to activation is not known (Lamalice et al. 2004, 2006).
Reaction: CDC42-GDP [plasma membrane] + GTP [cytosol] → CDC42:GTP [plasma membrane] + GDP [cytosol]
Enzyme or catalyst: Unknown GEF [cytosol], guanyl-nucleotide exchange factor activity
Where:
  CDC42-GDP = complex of CDC42, GDP
  CDC42:GTP = complex of GTP, CDC42
PMID: 14724572, 16966330
Next: step 47

Step 47. CDC42:GTP binds PAK2
The PAK family of serine/threonine kinases are known to be activated by binding to the GTP-bound form of CDC42 or RAC1, small GTPases of the Rho family that are involved in regulating the organization of the actin cytoskeleton. PAK exists as homodimer in a trans-inhibited conformation. The kinase inhibitory (KI) domain of one PAK molecule binds to the C-terminal catalytic domain of the other and inhibits catalytic activity. Association of GTP-bound forms of CDC42 or RAC1 with the PAK PBD/CRIB domain induces conformational changes in the N-terminal domain that no longer support its autoinhibitory function. CDC42-mediated activation primes PAK2 for superactivation by tyrosine phosphorylation (Renkema et al. 2002).
Reaction: 2 CDC42:GTP + VEGFA dimer:p-6Y-VEGFR2 dimer:NCK1,NCK2:p-S21,Y420-FYN:PAK2 → VEGFA:p-6Y-VEGFR2:NCK:p-S21,Y420-FYN:PAK2:CDC42:GTP
Compartment: plasma membrane
Where:
  VEGFA dimer:p-6Y-VEGFR2 dimer:NCK1,NCK2:p-S21,Y420-FYN:PAK2 = complex of PAK2 dimer, VEGFA dimer:p-6Y-VEGFR2 dimer:NCK1,NCK2:p-S21,Y420-FYN
  PAK2 dimer = complex of 2 PAK2
  VEGFA dimer:p-6Y-VEGFR2 dimer:NCK1,NCK2:p-S21,Y420-FYN = complex of VEGFA dimer:p-6Y-VEGFR2 dimer:NCK1,NCK2, p-S21,Y420-FYN
  VEGFA dimer:p-6Y-VEGFR2 dimer:NCK1,NCK2 = complex of VEGFA dimer:p-6Y-VEGFR2 dimer, NCK1,NCK2
  NCK1,NCK2 = any of NCK1, NCK2
  p-S21,Y420-FYN: with O4'-phospho-L-tyrosine at 420, O-phospho-L-serine at 21
  VEGFA:p-6Y-VEGFR2:NCK:p-S21,Y420-FYN:PAK2:CDC42:GTP = complex of PAK2 dimer:CDC42:GTP, VEGFA dimer:p-6Y-VEGFR2 dimer:NCK1,NCK2:p-S21,Y420-FYN
  PAK2 dimer:CDC42:GTP = complex of PAK2 dimer, 2 CDC42:GTP
PMID: 12215529, 12810700
Next: step 48

Step 48. PAK2 autophorylates
PAK2 undergoes autophosphorylation on serine and threonine residues, which maintains PAK2 in a catalytically active state. PAK is autophosphorylated at several sites but S141 flanking the kinase inhibitor region and T402 within the catalytic domain are the two conserved sites that regulate the catalytic activity (Chong et al. 2001, Gatti et al. 1999).
Reaction: VEGFA:p-6Y-VEGFR2:NCK:p-S21,Y420-FYN:PAK2:CDC42:GTP [plasma membrane] + 4 ATP [cytosol] → 4 ADP [cytosol] + VEGFA:p-6Y-VEGFR2:NCK:p-S21,Y420-FYN:p-2Y-PAK2:CDC42:GTP [plasma membrane]
Enzyme or catalyst: VEGFA:p-6Y-VEGFR2:NCK:p-S21,Y420-FYN:PAK2:CDC42:GTP [plasma membrane], protein serine/threonine kinase activity (active unit: PAK2) (EC 2.7.11.-)
Where:
  VEGFA:p-6Y-VEGFR2:NCK:p-S21,Y420-FYN:p-2Y-PAK2:CDC42:GTP = complex of p-2Y-PAK2 dimer:CDC42:GTP, VEGFA dimer:p-6Y-VEGFR2 dimer:NCK1,NCK2:p-S21,Y420-FYN
  p-2Y-PAK2 dimer:CDC42:GTP = complex of 2 CDC42:GTP, p-2Y-PAK2 dimer
  p-2Y-PAK2 dimer = complex of 2 p-S141,T402-PAK2
  p-S141,T402-PAK2: with O-phospho-L-serine at 141, O-phospho-L-threonine at 402
PMID: 11278486, 10075701
Next: step 49

Step 49. FYN phosphorylates PAK2
PAK2 activity via GTPases can be strongly potentiated by concurrent stimulation of cellular tyrosine kinase activity. FYN may be involved in this potentiation by phosphorylating Y130 in the N-terminal regulatory domain leading to a robust enhancement of the catalytic activity of PAK2 (Renkema et al. 2002).
Reaction: VEGFA:p-6Y-VEGFR2:NCK:p-S21,Y420-FYN:p-2Y-PAK2:CDC42:GTP [plasma membrane] + 2 ATP [cytosol] → 2 ADP [cytosol] + VEGFA:p-6Y-VEGFR2:NCK:p-S21,Y420-FYN:p-3Y-PAK2:CDC42:GTP [plasma membrane]
Enzyme or catalyst: VEGFA:p-6Y-VEGFR2:NCK:p-S21,Y420-FYN:p-2Y-PAK2:CDC42:GTP [plasma membrane], protein tyrosine kinase activity (active unit: p-S21,Y420-FYN) (EC 2.7.10.2)
Where:
  VEGFA:p-6Y-VEGFR2:NCK:p-S21,Y420-FYN:p-3Y-PAK2:CDC42:GTP = complex of VEGFA dimer:p-6Y-VEGFR2 dimer:NCK1,NCK2:p-S21,Y420-FYN, p-3Y-PAK2 dimer:CDC42:GTP
  p-3Y-PAK2 dimer:CDC42:GTP = complex of 2 CDC42:GTP, p-3Y-PAK2 dimer
  p-3Y-PAK2 dimer = complex of 2 p-Y130,S141,T402-PAK2
  p-Y130,S141,T402-PAK2: with O-phospho-L-serine at 141, O-phospho-L-threonine at 402, O4'-phospho-L-tyrosine at 130
PMID: 16966330, 12215529
Next: step 50

Step 50. p38 MAPK activation by VEGFR
In primary cultured human umbilical vein endothelial cells (HUVECs) VEGF-induced activation of SAPK2/p38MAPK, and pharmacological inhibition of p38MAPK attenuated VEGF-induced cell migration (Rouseseau et al. 1997, 2000). The p38MAPK pathway conveys the VEGF signal to microfilaments inducing rearrangements of the actin cytoskeleton. These actin structures are thought to generate the contractile force within cells that is required for endothelial cell migration. Activation of p38 requires the activity of FYN and PAK2 (Lamalice et al. 2004). However, little is known of the exact molecular events that follow activation of PAK2 and lead to p38 activation. Like all MAP kinases, p38 MAP kinases are activated by dual kinases termed the MAP kinase kinases (MKKs). There are two main MAPKKs that are known to activate p38, MKK3 and MKK6 (Zarubin & Han 2005). Along with FYN and PAK these MKKs might contribute to the activation of p38. Activation of p38 resulted in activation of MAP kinase activated protein kinase 2/3 (MAPK 2/3) and phosphorylation of the F-actin polymerization modulator, heat shock protein 27 (HSP27) (Rousseau et al. 1997).
Reaction: MAP kinase p38 (Mg2+ cofactor) + 2 ATP → Phospho-MAP kinase p38 (Mg2+ cofactor) + 2 ADP
Compartment: cytosol
Enzyme or catalyst: VEGFA:p-6Y-VEGFR2:NCK:p-S21,Y420-FYN:p-3Y-PAK2:CDC42:GTP [plasma membrane], MAP kinase kinase activity (EC 2.7.12.2)
Where:
  MAP kinase p38 (Mg2+ cofactor) = complex of Mg2+, MAP kinase p38
  MAP kinase p38 = any of MAPK14, MAPK11, MAPK13, MAPK12
  Phospho-MAP kinase p38 (Mg2+ cofactor) = complex of p-p38 MAPK alpha/beta, Mg2+
  p-p38 MAPK alpha/beta = any of p-T180,Y182-MAPK11, p-T180,Y182-MAPK14
  p-T180,Y182-MAPK11: with O-phospho-L-threonine at 180, O4'-phospho-L-tyrosine at 182
  p-T180,Y182-MAPK14: with O-phospho-L-threonine at 180, O4'-phospho-L-tyrosine at 182
PMID: 14724572, 10744763, 9393975, 15686620
Next: step 51

Step 51. p38 MAPK phosphorylates MAPKAPK2, MAPKAPK3
Activated p38 MAPK is known to activate the Ser/Thr protein kinase MAP kinase-activated protein kinase 2 (MAPK2/MAPKAPK2) and a closely related kinase, MAPKAP kinase 3. MAPK2 is phosphorylated on T222, S272, and T334 (Ben-Levy et al. 1995). MAPK3 shows 75% sequence identity to MAPK2 and, like MAPK2, is phosphorylated by p38 but the exact phosphorylation sites are not determined. According to some authors, NGF does not induce any significant activation of MAPKAPK2 activity in PC12 cells. Potential p38 signaling effectors include transcription factors, such as cAMP-response element-binding protein and MEF2, cytoskeleton modulators, and a number of protein kinases. After activation, MAPKAP kinase 2 and 3 move to the nucleus.
Reaction: MAPKAP kinase + 2 ATP → p-S272,T222,T334-MAPKAPK2, p-S,2T-MAPKAPK3 + 2 ADP
Compartment: cytosol
Enzyme or catalyst: Phospho-MAP kinase p38 (Mg2+ cofactor), protein serine/threonine kinase activity (EC 2.7.11.-)
Where:
  MAPKAP kinase = any of MAPKAPK2, MAPKAPK3
  p-S272,T222,T334-MAPKAPK2, p-S,2T-MAPKAPK3 = any of p-MAPKAPK2, p-S,2T-MAPKAPK3
  p-MAPKAPK2: with O-phospho-L-threonine at 222, O-phospho-L-serine at 272, O-phospho-L-threonine at 334
  p-S,2T-MAPKAPK3: with 2 x O-phospho-L-threonine, O-phospho-L-serine
PMID: 8846784
Follows, from another pathway: Binding and activation of MAP Kinase (in p38MAPK events)
Next: step 52

Step 52. p-MAPK2/3 phosphorylates HSP27
Activated MAP kinase-activated protein kinase (MAPK/MAPKAPK) 2 and 3 in turn phosphorylate heat shock protein beta 1 (HSPB1, HSP27). HSP27 is an actin-capping protein. Its phosphorylation has been proposed to release it from actin filaments, thus allowing addition of actin monomers and elongation of filaments. Phosphorylation-induced conformational changes causes disaggregation of oligomeric complexes of HSP27 and subsequent disassociation from actin filaments, which may result in a higher rate of actin polymerization (Lamalice et al. 2007, Rousseau et al. 2000, Lavoie et al. 1995).
Reaction: 3 ATP + HSP27 oligomer:F-actin → F-actin + 3 ADP + p-S15,S78,S82-HSP27 (HSPB1)
Compartment: cytosol
Enzyme or catalyst: p-S272,T222,T334-MAPKAPK2, p-S,2T-MAPKAPK3, protein serine/threonine kinase activity (EC 2.7.11.-)
Where:
  HSP27 oligomer:F-actin = complex of F-actin, HSBP1 oligomer
  p-S15,S78,S82-HSP27 (HSPB1): with O-phospho-L-serine at 15, O-phospho-L-serine at 78, O-phospho-L-serine at 82
PMID: 17395884, 7799959, 10207622, 11369257

Members (sub-pathways included) (101): 6771, 6779, 6786, 8371, 8713, 9132, ABI1, ABI2, AHCYL1, AKT1, AKT2, AKT3, AXL, BAIAP2, BCAR1, BRK1, CALM1, CAV1, CDC42, CDH5, CRK, CTNNA1, CTNNB1, CTNND1, CYBA, CYBB, CYFIP1, CYFIP2, DOCK1, ELMO1, ELMO2, FYN, HRAS, HSP90AA1, HSPB1, ITGAV, ITGB3, ITPR1, ITPR2, ITPR3, JUP, KDR, KRAS, MAPK11, MAPK12, MAPK13, MAPK14, MAPKAP1, MAPKAPK2, MAPKAPK3, MLST8, MTOR, NCF1, NCF2, NCF4, NCK1, NCK2, NCKAP1, NCKAP1L, NOS3, NRAS, PAK1, PAK2, PAK3, PDPK1, PIK3CA, PIK3CB, PIK3R1, PIK3R2, PLCG1, PRKACA, PRKACB, PRKACG, PRKCA, PRKCB, PRKCD, PRKCZ, PRR5, PTK2, PTK2B, PXN, RAC1, RASA1, RHOA, RICTOR, ROCK1, ROCK2, SH2D2A, SHB, SHC2, SPHK1, SRC, THEM4, TRIB3, VAV1, VAV2, VAV3, VEGFA, WASF1, WASF2, WASF3
Severe acute respiratory syndrome coronavirus 2 genes: M, N